acyl-lipid Delta(12)-acetylenase
Rhea reaction RHEA:46552

Enzyme classification: EC 1.14.19.39, acyl-lipid Delta(12)-acetylenase
Equation: a (9Z,12Z)-octadecadienoyl-containing glycerolipid + 2 Fe(II)-[cytochrome b5] + O2 + 2 H(+) = a (9Z)-octadec-9-en-12-ynoyl-containing glycerolipid + 2 Fe(III)-[cytochrome b5] + 2 H2O
Left side:
- a (9Z,12Z)-octadecadienoyl-containing glycerolipid [linoleoyl-containing glycerolipid]: CHEBI:88351; formula C18H31OR, charge 0; SMILES *C(=O)CCCCCCC/C=C\C/C=C\CCCCC
- O2 [dioxygen]: CHEBI:15379; formula O2, charge 0; SMILES O=O
- 2 x Fe(II)-[cytochrome b5]: GENERIC:10438; reactive part Fe(2+) (CHEBI:29033)
- 2 x H(+) [hydron]: CHEBI:15378; formula H, charge 1; SMILES [H+]
Right side:
- a (9Z)-octadec-9-en-12-ynoyl-containing glycerolipid [(9Z)-octadec-9-en-12-ynoyl-containing glycerolipid]: CHEBI:88260; formula C18H29OR, charge 0; SMILES *C(=O)CCCCCCC/C=C\CC#CCCCCC
- 2 x Fe(III)-[cytochrome b5]: GENERIC:10439; reactive part Fe(3+) (CHEBI:29034)
- 2 x H2O [water]: CHEBI:15377; formula H2O, charge 0; SMILES O
Reaction SMILES (left to right): *C(=O)CCCCCCC/C=C\C/C=C\CCCCC.[Fe+2].[Fe+2].O=O.[H+].[H+]>>*C(=O)CCCCCCC/C=C\CC#CCCCCC.[Fe+3].[Fe+3].[H]O[H].[H]O[H]
Status: approved, chemically balanced.
Gene Ontology function: GO:0016720 acyl-lipid Delta(12)-acetylenase activity
Cross-references: MetaCyc 1.14.99.33-RXN
Comment: Cited in: "Biosynthesis of an acetylenic fatty acid in microsomal preparations from developing seeds Crepis alpina." Banas, A., Bafor, M., Wiberg, E., Lenman, M., Staahl, U., Stymne, S. Physiol. Biochem. Mol. Biol. Plant. [Proc. Int. Symp. Plant Lipids] 12th 57-59, 1997.

Enzymes curated in Swiss-Prot (1 proteins, 1 organisms):
- Crepis alpina (Hawksbeard): Delta(12) fatty acid dehydrogenase (O81931; experimental; PMID:9572738)

Literature: PMID:9572738, PMID:17329262
